Pathway figure: Cluster-2 including 19 nodes and 111 edges
Paper: Highlighted role of “IL17 signaling pathway” in gastroesophageal reflux disease . Mona Zamanian Azodi, et al. Gastroenterol Hepatol Bed Bench. 2020 Winter;13(Suppl1):S68-S74. PMC7881399, F2
Possible Homo sapiens genes, matched automatically to the figure's text: TAC1, MLN, ACE, INS, CALCA, CCK, PPY, GCG, NPS, GAST, TSLP, S100A8

Caption: Cluster-2 including 19 nodes and 111 edges. MUC5AC was introduced as the seed node
